Organism: Escherichia fergusonii (strain ATCC 35469 / DSM 13698 / CCUG 18766 / IAM 14443 / JCM 21226 / LMG 7866 / NBRC 102419 / NCTC 12128 / CDC 0568-73)

Sub-pathway: L-valine from pyruvate
Step 2 of 4: Ketol-acid reductoisomerase (NADP(+)), gene ilvC (EFER_3728), UniProt B7LU79, EC 1.1.1.86
  (2R)-2,3-dihydroxy-3-methylbutanoate + NADP(+) = (2S)-2-acetolactate + NADPH + H(+) [RHEA:22068]
  (2R,3R)-2,3-dihydroxy-3-methylpentanoate + NADP(+) = (S)-2-ethyl-2-hydroxy-3-oxobutanoate + NADPH + H(+) [RHEA:13493]
  Cofactors: Mg(2+)
  Evidence for the pathway: by sequence model
Step 3 of 4: Dihydroxy-acid dehydratase, gene ilvD (EFER_3731), UniProt B7LU82, EC 4.2.1.9
  (2R)-2,3-dihydroxy-3-methylbutanoate => 3-methyl-2-oxobutanoate + H2O [RHEA:24809]
  (2R,3R)-2,3-dihydroxy-3-methylpentanoate => (S)-3-methyl-2-oxopentanoate + H2O [RHEA:27694]
  Cofactors: [2Fe-2S] cluster, Mg(2+)
  Function: Functions in the biosynthesis of branched-chain amino acids. Catalyzes the dehydration of (2R,3R)-2,3-dihydroxy-3-methylpentanoate (2,3-dihydroxy-3-methylvalerate) into 2-oxo-3-methylpentanoate (2-oxo-3-methylvalerate) and of (2R)-2,3-dihydroxy-3-methylbutanoate (2,3-dihydroxyisovalerate) into 2-oxo-3-methylbutanoate (2-oxoisovalerate), the penultimate precursor to L-isoleucine and L-valine, respectively.
  Evidence for the pathway: by sequence model

Pathway: L-valine biosynthesis (amino-acid biosynthesis) in Escherichia fergusonii (strain ATCC 35469 / DSM 13698 / CCUG 18766 / IAM 14443 / JCM 21226 / LMG 7866 / NBRC 102419 / NCTC 12128 / CDC 0568-73).
